Complex: Polycomb repressive complex 1, RING2-PCGF2-CBX2-PHC1 variant
Organism: Homo sapiens
Complex Portal accession: CPX-7519
Also called: RING1B-PCGF2-CBX2-PHC1 complex; Canonical PRC1 complex; cPRC1.4 complex

E3 ubiquitin-protein ligase that acts as a transcriptional repressor by mediating the monoubiquitination of Lys-119 of histone H2A, compacting chromatin, stalling RNA polymerase II and transcriptionally silencing genes critical for development. CBX2 stably binds to mitotic chromosomes, recruiting the canonical PRC1 components and this may be involved in chromosomal segregation and instability. CBX2 may recognize H3K27me3 in the chromatin but this may not be the main driver of its interaction with chromatin.

Properties: The RING2 and PCGF component associate through extensive contacts between partially hydrophilic surfaces of their RING fingers, forming a heterodimeric RING ubiquitin ligase. The Ub-like motif in RING2 binds the CBX protein. Ub-like motifs of PCGF2/4 proteins bind PHC family members. PRC1 aggregates may form in a cooperativity-driven, hierarchical manner, for example through heterodimerization of RING1-RING2. MBT domain (IPR004092) proteins are often found associated with these complexes.

Gene Ontology: chromatin (GO:0000785); heterochromatin formation (GO:0031507); PRC1 complex (GO:0035102); histone ubiquitin ligase activity (H2A-K119 specific) (GO:0140862); negative regulation of DNA-templated transcription (GO:0045892)

Components:
PCGF2 (Polycomb group RING finger protein 2, UniProt P35227)
PHC1 (Polyhomeotic-like protein 1, UniProt P78364)
CBX2 (Chromobox protein homolog 2, UniProt Q14781)
RNF2 (E3 ubiquitin-protein ligase RING2, UniProt Q99496)

EC: 2.3.2.27
Evidence: biological system reconstruction evidence based on inference from background scientific knowledge used in manual assertion (ECO:0005547)
References: PMID 34009336, PMID 34680880, PMID 22325352, PMID 28087428